Text mining of the figure suggests these Homo sapiens genes: CD79B, TUBB3, AP4B1, BHLHE23, EEF1B2P2, BHLHE22, BMIQ7, GRDX, MAP1LC3A, SUCLG2, GNB1, GNB2, GNB3, GNB4, GNB5, ABCA1, ETFA, GNG10, GNG11, GNG12, GNG13, GNG2, GNG3, GNG4, GNG5, GNG7, GNG8, GNGT1, GNGT2, GPR162, GLA, GAL, GALP, LCT

Caption: Major subcategories of complex (glyco)sphingolipids produced by mammals from ceramides, organized by pathway of origin. Starting with ceramides (Cer) to the left of the diagram, each arrow depicts a headgroup addition by enzymes named in the text or cited references to produce the shown subcategories of complex sphingolipids, named (clockwise); GlucosylCer (GlcCer) and more complex glycosphingolipids as described below; GalactosylCer (GalCer) and others; the phosphosphingolipids Sphingomyelin (SM), Ceramide phosphoethanolamine (CerPE) and Ceramide 1-Phosphate (Cer1P); and 1-O-Acyl-Cer. For the more complex glycosphingolipids, the position and type of linkage is also given (eg, formation of a glycosidic bond between Gal and the 4-hydroxyl- of GlcCer in beta-linkage produces Galβ4GlcβCer, which has the common name LactosylCer, LacCer). Depending on the next addition, the products are subcategorized as shown in the various polygons. LacCer can also undergo sulfation to "SM3) as shown at the bottom (note: the abbreviation does not designate it is a sphingomyelin), as shown at the bottom, and subcategorized as a "sulfatide," with other sulfated glycosphingolipids, such as sulfated GalCer, SM4. In the "Ganglio" subcategory, "Gangliosides" are generally named as compounds with one or more sialic acids (mainly N-acetylneuraminic acid for humans). Also given are some of the common names for these complex glycosphingolipids (eg, gangliosides GM3, GD2, etc.). When fucose is added to a glycosphingolipid, the term "Fucosyl-" can be added to the parent glycosphingolipid (as shown for Fucosyl-GM1 in the lower right corner), or the compound might be referred to by a historically assigned name, such as Lewisx in this example. The symbols for these carbohydrates are given at the bottom (glucosyl-, Glc; N-acetylglucosamine, GlcNAc; galactosyl-, Gal; N-acetylgalactosylamine, GalNAc; N-acetylneuraminic acid, NeuAc; and Fucosyl-, Fuc) and have been adopted by the international glycan community; others (such as for SM, CerPE, etc.) are for illustrative purposes in this review
Paper: The bioactive sphingolipid playbook. A primer for the uninitiated as well as sphingolipidologists. Yusuf A. Hannun, et al. J Lipid Res. 2025 Jun;66(6). PMC12255454, F5
Pathway figure: Major subcategories of complex (glyco)sphingolipids produced by mammals from ceramides, organized by pathway of origin
